# Aef1 (Adult enhancer factor 1)

Organism: Drosophila melanogaster
Source: DroID transcription factor to gene interactions

Targets from REDfly-18-JAN-11 (3):
Yp1, Adh, Fbp1
